Pathway figure: Leonurine Ameliorates Oxidative Stress and Insufficient Angiogenesis by Regulating the PI3K/Akt-eNOS Signaling Pathway in H2O2-Induced HUVECs
Paper: Leonurine Ameliorates Oxidative Stress and Insufficient Angiogenesis by Regulating the PI3K/Akt-eNOS Signaling Pathway in H2O2-Induced HUVECs. Li Liao, et al. Oxid Med Cell Longev. 2021;2021:9919466. PMC8357476, F9
Candidate Homo sapiens genes, from OCR of the figure and alias matching: AKT1, AKT2, AKT3, PIK3CA, PIK3CB, PIK3CD, PIK3CG, PIK3R3, PIK3R4, PIK3R5, PIK3R6, PIK3R1, PIK3R2, NOS3, ENO4, BCL2

Caption: H2O2 can induce the expression of apoptotic protein Bax and inhibit the phosphorylation of PI3K/Akt by increasing the content of ROS, while LEO can promote the phosphorylation of PI3K/Akt and further promote the expression of eNOS, thus promoting the survival, proliferation, migration, and NO release of endothelial cells. At the same time, phosphorylated-Akt can also inhibit the expression of apoptotic proteins such as Bcl2 and Bax, thus inhibiting endothelial cell apoptosis induced by ROS. “←” indicates activation, and “⟝” indicates inhibition.
